linoleate 8R-lipoxygenase / 9,12-octadecadienoate 8-hydroperoxide 8R-isomerase
KEGG ortholog K17863
Symbol: PPOA
EC: 1.13.11.60, 5.4.4.5

## Reactions catalysed
* Linoleate + Oxygen <=> 8(R)-HPODE (R07061)
* 8(R)-HPODE <=> 5S,8R-DiHODE (R09905)

## Pathways
* Linoleic acid metabolism (map00591)

## Functional classification
* Enzymes > 1. Oxidoreductases > 1.13  Acting on single donors with incorporation of molecular oxygen (oxygenases) > 1.13.11  With incorporation of two atoms of oxygen > 1.13.11.60  linoleate 8R-lipoxygenase
* Enzymes > 5. Isomerases > 5.4  Intramolecular transferases > 5.4.4  Transferring hydroxy groups > 5.4.4.5  9,12-octadecadienoate 8-hydroperoxide 8R-isomerase

## Cross-references
* GO: 0052878

## References
* Brodhun F et al. Identification of PpoA from Aspergillus nidulans as a fusion protein of a fatty acid heme dioxygenase/peroxidase and a cytochrome P450. J Biol Chem 284:11792-805 (2009) doi:10.1074/jbc.M809152200
* Hoffmann I et al. Expression of 5,8-LDS of Aspergillus fumigatus and its dioxygenase domain. A comparison with 7,8-LDS, 10-dioxygenase, and cyclooxygenase. Arch Biochem Biophys 506:216-22 (2011) doi:10.1016/j.abb.2010.11.022
